3-dehydroquinate biosynthesis II (archaea) (MetaCyc pathway; reactions matched in BKMS-react)

- aspartate-semialdehyde dehydrogenase (EC 1.2.1.11) [Saccharomyces cerevisiae S288C HOM2; Escherichia coli K-12 asd; Bacillus subtilis subsp. subtilis str. 168 asd]: L-aspartate 4-semialdehyde + phosphate + NADP+ = L-4-aspartyl phosphate + NADPH + H+
   note: natural substrates
   ids: KEGG R02291; MetaCyc ASPARTATE-SEMIALDEHYDE-DEHYDROGENASE-RXN; SABIO-RK 2255; BRENDA BR36772
- 2-amino-3,7-dideoxy-D-threo-hept-6-ulosonate synthase (EC 2.2.1.10): L-aspartate 4-semialdehyde + 1-deoxy-D-threo-hexo-2,5-diulose 6-phosphate = 2-amino-3,7-dideoxy-D-threo-hept-6-ulosonate + 2,3-dioxopropyl phosphate
   note: possibly two-step reaction (aldehyde-lyase x2); natural substrates
   ids: KEGG R08568; MetaCyc RXN-10031; BRENDA BR50116
- aspartate kinase (EC 2.7.2.4) [Saccharomyces cerevisiae S288C HOM3; Escherichia coli K-12 thrA, metL, lysC; Arabidopsis thaliana AK1, AK2, AK3, AKHSDH1, AKHSDH2; Bacillus subtilis subsp. subtilis str. 168 dapG, lysC, yclM]: ATP + L-aspartate = ADP + 4-phospho-L-aspartate
   note: natural substrates
   ids: KEGG R00480; MetaCyc ASPARTATEKIN-RXN; SABIO-RK 912; BRENDA BR47827
- 6-deoxy-5-ketofructose 1-phosphate synthase (EC 2.2.1.11): 2-oxopropanal + D-fructose 1,6-bisphosphate = D-glyceraldehyde 3-phosphate + 1-deoxy-D-threo-hexo-2,5-diulose 6-phosphate
   note: natural substrates
   ids: MetaCyc RXN-10053; BRENDA BR50117
- 3-dehydroquinate synthase II (EC 1.4.1.24): 2-amino-3,7-dideoxy-D-threo-hept-6-ulosonate + H2O + NAD+ = 3-dehydroquinate + NH3 + NADH + H+
   note: two-step reaction (oxidative deamination, cyclization)   possibly intermediate (3,7-dideoxy-D-threo-hept-2,6-diulosonic acid); natural substrates
   ids: KEGG R08569; MetaCyc RXN-10032; BRENDA BR50242
-  (EC 4.2.3): D-glyceraldehyde 3-phosphate = enolaldehyde + phosphate
   note: This reaction is a less-well known activity of |FRAME: EC-5.3.1.1| |CITS: [2021650]|. The product, |FRAME: CPD-10807|, spontaneously transforms into |FRAME: METHYL-GLYOXAL|.  This elimination reaction is slow relative to the isomerization reaction and was detected only by chance in experiments where the substrate was incubated with large concentrations of the enzyme. However, since the enzyme is present at very high cellular concentrations, the elimination reaction could still generate significant concentrations of cellular methylglyoxal.; natural substrates
   ids: MetaCyc RXN-8075
- no enzyme assigned; spontaneous reaction (EC 0.0.0.0): enolaldehyde + H+ = methylglyoxal
   note: |FRAME: EC-5.3.1.1|, catalyzes the formation of the |FRAME: GAP|, and this intermediate, unavoidably, breaks down to an |FRAME: CPD-10807| that then tautomerizes to |FRAME: METHYL-GLYOXAL| |CITS: [2021650]|.; natural substrates
   ids: MetaCyc RXN-10054; BRENDA BR52893
Gene names in square brackets are Swiss-Prot proteins with that EC number.